Complex: NatA N-alpha-acetyltransferase complex
Organism: Saccharomyces cerevisiae S288C
Complex Portal accession: CPX-783
Also called: N-terminal acetyltransferase A complex; NatA Nalpha-terminal acetyltransferase; N(alpha)-acetyltransferase NatA; NatE complex

N(alpha)-acetyltransferases, NatA, NatB (CPX-782) and NatC (CPX-781), carry out N-terminal acetylation, one of the most common co-translational modifications. NatA is the major Nalpha-terminal acetyltransferase in the yeast cytosol, responsible for the acetylation of serine, alanine, threonine, and glycine. NAT1 anchors to the ribosome and interacts with nascent polypeptides.

Properties: NAT5 acts to modestly increases the activity of NMATA, and Naa50 is defective in catalytic activity

Gene Ontology: NatA complex (GO:0031415); peptide alpha-N-acetyltransferase activity (GO:0004596)

Components:
- ARD1 (N-terminal acetyltransferase A complex catalytic subunit ARD1, UniProt P07347)
- NAT1 (N-terminal acetyltransferase A complex subunit NAT1, UniProt P12945)
- NAT5 (N-alpha-acetyltransferase NAT5, UniProt Q08689)

EC: 2.3.1.255
Rhea reactions: RHEA:50496, RHEA:50500, RHEA:50504, RHEA:50508, RHEA:50512, RHEA:50516
PDB structures: 6HD5, 6O07
EMDB maps: EMD-0201
Evidence: physical interaction evidence used in manual assertion (ECO:0000353); intact:EBI-2291009
References: PMID 12890471, PMID 11274203, PMID 18615858, PMID 31155310